XRE family transcriptional regulator, stress-response regulator
KEGG ortholog K27043
Symbol: clgR

Functional classification
  KEGG Orthology (KO) > Brite Hierarchies > Protein families: genetic information processing > Transcription factors
  Transcription factors > Prokaryotic type > Helix-turn-helix > XRE family

Genes in model organisms
  Mycobacterium tuberculosis H37Rv: clgR

Cross-references
  COG: COG1396

References
  Estorninho M et al. ClgR regulation of chaperone and protease systems is essential for Mycobacterium tuberculosis parasitism of the macrophage. Microbiology (Reading) 156:3445-3455 (2010) doi:10.1099/mic.0.042275-0
